MNXR111299: nitrobenzene 1,2-dioxygenase

Reaction: nitrite (MNXM107) + catechol (MNXM731896) + NAD(+) (MNXM8) = NADH (MNXM10) + nitrobenzene (MNXM5853) + O2 (MNXM735438)
Mass and charge balanced.
Compounds:
- nitrite (MNXM107; chebi:16301), NO2, charge -1, SMILES O=N[O-]
- catechol (MNXM731896; chebi:18135), C6H6O2, charge 0, SMILES OC1=CC=CC=C1O
- NAD(+) (MNXM8; chebi:57540), C21H26N7O14P2, charge -1, SMILES NC(=O)C1=CC=C[N+]([C@@H]2O[C@H](COP(=O)([O-])OP(=O)([O-])OC[C@H]3O[C@@H](N4C=NC5=C4N=CN=C5N)[C@H](O)[C@@H]3O)[C@@H](O)[C@H]2O)=C1
- NADH (MNXM10; chebi:57945), C21H27N7O14P2, charge -2, SMILES NC(=O)C1=CN([C@@H]2O[C@H](COP(=O)([O-])OP(=O)([O-])OC[C@H]3O[C@@H](N4C=NC5=C4N=CN=C5N)[C@H](O)[C@@H]3O)[C@@H](O)[C@H]2O)C=CC1
- nitrobenzene (MNXM5853; chebi:27798), C6H5NO2, charge 0, SMILES O=[N+]([O-])C1=CC=CC=C1
- O2 (MNXM735438; chebi:15379), O2, charge 0, SMILES O=O
EC numbers: 1.14.12.23 (nitroarene dioxygenase)

The same reaction in each source database:
- KEGG R07706 (nitrobenzene 1,2-dioxygenase): Nitrobenzene + Oxygen + NADH + H+ <=> Catechol + Nitrite + NAD+
- MetaCyc RXN-3661: nitrobenzene + dioxygen + NADH => catechol + nitrite + NAD+
- Rhea 46508: nitrobenzene + NADH + O2 = catechol + nitrite + NAD(+)
- ModelSEED rxn47840: NADH + O2 + H+ + Nitrobenzol = NAD + Nitrite + Catechol
